IMPDH1: pathway-derived functional interactions
Reactome functional interaction network. Organism: Homo sapiens.

- IMPDH1 is functionally linked, without direction, to [same reaction] IMPDH2.